BPSS0970 - Burkholderia
Burkholderia, RegPrecise 3

Regulator family: GntR/MocR
Regulator type: Transcription factor
Genomes: Burkholderia mallei ATCC 23344 (2 genes); Burkholderia xenovorans LB400 (1 genes); Burkholderia vietnamiensis G4 (2 genes); Burkholderia pseudomallei K96243 (2 genes); Burkholderia cepacia AMMD (2 genes); Burkholderia phymatum STM815 (1 genes); Burkholderia sp. 383 (2 genes); Burkholderia glumae BGR1 (1 genes)
Most common sites: AACTGTACTCTTTTT-(10)-AGGTGTACACACAGC, AACTGTGCTCTTTTT-(10)-AGGTGTGCTCCCGCC, AACTGTATCCCTCCC-(10)-TTCTGTATGCTGCGC, AACTGTACTCTTTTT-(10)-TTGTGTACACGCCGG, AACTGTACTCTTTTT-(10)-AGGTGTGTACCCATG

Regulated gene orthologs, most conserved first:
- fdhA2 (Putative formate dehydrogenase oxidoreductase protein): 8 of 8 genomes (BMAA1254, Bxe_A1486, Bcep1808_5104, BPSS0969, Bamb_4006, Bphy_4743, Bcep18194_B1265, bglu_2g13880)
- COG3781 (putative membrane protein): 5 of 8 genomes (BMAA1255, Bcep1808_5105, BPSS0968, Bamb_4007, Bcep18194_B1264)
